Pentose phosphate pathway in Salmonella enteritidis PT4 (strain P125109)

Class: Carbohydrate degradation

Sub-pathway: D-ribose 5-phosphate from D-ribulose 5-phosphate (non-oxidative stage)
Step 1 of 1: Ribose-5-phosphate isomerase A, gene rpiA (SEN2906), UniProt B5QXJ0, EC 5.3.1.6
  aldehydo-D-ribose 5-phosphate = D-ribulose 5-phosphate [RHEA:14657]
  Function: Catalyzes the reversible conversion of ribose-5-phosphate to ribulose 5-phosphate.
  Evidence for the pathway: by sequence model

Sub-pathway: D-ribulose 5-phosphate from D-glucose 6-phosphate (oxidative stage)
Step 2 of 3: 6-phosphogluconolactonase, gene pgl (SEN0730), UniProt B5QX56, EC 3.1.1.31
  6-phospho-D-glucono-1,5-lactone + H2O = 6-phospho-D-gluconate + H(+) [RHEA:12556]
  Evidence for the pathway: by sequence model
